Data on one enzyme class from the literature (BRENDA) (part 13 of 27)
Reaction: Hydrolysis of terminal, non-reducing (1->4)-linked alpha-D-glucose residues with release of D-glucose

IC50:
- IC50 value for a mixture of kaempferol-3-O-alpha-L-(3'',4''-di-(E)-pcoumaroyl)-rhamnopyranosidekaempferol-3-O-alpha-L-rhamnopyranoside, kaempferol-3-O-alpha-L-(3''-(E),4''-(Z)-di-p-coumaroyl)-rhamnopyranoside, quercetin-3-O-alpha-L-(3''-(Z),4''-(E)-di-p-coumaroyl)-rhamnopyranoside, quercetin-3-O-alpha-L-(3'',4''-di-(Z)-pcoumaroyl)-rhamnopyranoside, kaempferol-3-O-alpha-L-(3''-(Z),4''-(E)-di-pcoumaroyl)-rhamnopyranoside,kaempferol-3-O-alpha-L-(3'',4''-di-(Z)-p-coumaroyl)-rhamnopyranoside, kaempferol-3-O-alpha-L-(2'',4''-di-(E)-p-coumaroyl)-rhamnopyranoside, kaempferol-3-O-alpha-L-(2'',4''-di-(Z)-p-coumaroyl)-rhamnopyranoside, and kaempferol-3-O-alpha-L-(2''-(Z),4''-E-di-p-coumaroyl)-rhamnopyranoside: 0.00267 mM; Geobacillus stearothermophilus [Lee 2008]
- IC50: 3.53 microg/ml for corosolic acid, 88.72 microg/ml for ethyl acetate extract, 6.29 microg/ml for oleanolic acid, 18.63 microg/ml for arjunolic acid, 30.03 microg/ml for asiatic acid, 5.52 microg/ml for maslinic acid, 8.14 microg/ml for 23-hydroxyursolic acid; Saccharomyces cerevisiae [Hou 2008]
- 0.00004 mM for voglibose; Rattus norvegicus [Kim 2008]
- 0.000046 mM for acarbose; Geobacillus stearothermophilus [Lee 2008]
- 0.00008 mM for acarbose; Rattus norvegicus [Kim 2008]
- 0.0000996 mM for acarbose (at pH 6.8 and 37°C); Homo sapiens [Jhong 2015]
- 0.0001 mM for acarbose; Saccharomyces cerevisiae, Geobacillus stearothermophilus [Ma 2008]
- 0.0003 mM for (2R,2'R,7R)-2,2'-dioctyl-5'-oxotetrahydro-4H-spiro[1,3-benzodioxole-5,4'-[1,3]dioxolan]-7-yl (2E)-3-(3,4-dihydroxyphenyl)prop-2-enoate; Saccharomyces cerevisiae [Ma 2008]
- 0.0003 mM for (2S,2'R,7R)-2,2'-dioctyl-5'-oxotetrahydro-4H-spiro[1,3-benzodioxole-5,4'-[1,3]dioxolan]-7-yl (2E)-3-(3,4-dihydroxyphenyl)prop-2-enoate; Saccharomyces cerevisiae [Ma 2008]
- 0.0003 mM for 1,7-(5-nonanone) 3,4-(5-nonanone)-chlorogenic acid diketal; Saccharomyces cerevisiae [Ma 2008]
- 0.0004 mM for 1,7-(diheptyl ketone) 3,4-(diheptyl ketone)-chlorogenic acid diketal; Saccharomyces cerevisiae [Ma 2008]
- 0.00044 mM for (2R,3S,4S)-1-[(2S,3S)-3-(benzyloxy)-2,4-dihydroxybutyl]-3,4-dihydroxy-2-(hydroxymethyl)tetrahydrothiophenium (pH and temperature not specified in the publication); Homo sapiens [Eskandari 2011]
- 0.00048 mM for 2-[10-(4-chloro-2-nitrophenoxy)decyl]-1H-isoindole-1,3(2H)-dione (pH and temperature not specified in the publication); Saccharomyces cerevisiae [Pascale 2010]
- 0.0005 mM for 1,7-(9-heptadecanone) 3,4-(9-heptadecanone)-chlorogenic acid diketal; Saccharomyces cerevisiae [Ma 2008]
- 0.0005 mM for 1,7-(dihexyl ketone) 3,4-(dihexyl ketone)-chlorogenic acid diketal; Saccharomyces cerevisiae [Ma 2008]
- 0.00052 mM for 2-[10-(4,5-dichloro-2-nitrophenoxy)decyl]-1H-isoindole-1,3(2H)-dione (pH and temperature not specified in the publication); Saccharomyces cerevisiae [Pascale 2010]
- 0.00065 mM for 2-[10-(5-chloro-2-methyl-4-nitrophenoxy)decyl]-1H-isoindole-1,3(2H)-dione (pH and temperature not specified in the publication); Saccharomyces cerevisiae [Pascale 2010]
- 0.0007 mM for (2S,2'R,7R)-2,2'-dioctyl-5'-oxotetrahydro-4H-spiro[1,3-benzodioxole-5,4'-[1,3]dioxolan]-7-yl (2E)-3-(3,4-dihydroxyphenyl)prop-2-enoate; Geobacillus stearothermophilus [Ma 2008]
- 0.00075 mM for 2-[10-(2,4-dichloro-6-nitrophenoxy)decyl]-1H-isoindole-1,3(2H)-dione (pH and temperature not specified in the publication); Saccharomyces cerevisiae [Pascale 2010]
- 0.0008 mM for (2R,2'R,7R)-2,2'-dioctyl-5'-oxotetrahydro-4H-spiro[1,3-benzodioxole-5,4'-[1,3]dioxolan]-7-yl (2E)-3-(3,4-dihydroxyphenyl)prop-2-enoate; Geobacillus stearothermophilus [Ma 2008]
- 0.0008 mM for (2S,2'S,7R)-2,2'-dioctyl-5'-oxotetrahydro-4H-spiro[1,3-benzodioxole-5,4'-[1,3]dioxolan]-7-yl (2E)-3-(3,4-dihydroxyphenyl)prop-2-enoate; Saccharomyces cerevisiae [Ma 2008]
- 0.0008 mM for 1,7-(5-nonanone) 3,4-(5-nonanone)-chlorogenic acid diketal; Geobacillus stearothermophilus [Ma 2008]
- 0.0008 mM for 1,7-(6-undecanone) 3,4-(6-undecanone)-chlorogenic acid diketal; Saccharomyces cerevisiae [Ma 2008]
- 0.0008 mM for 1,7-(dihexyl ketone) 3,4-(dihexyl ketone)-chlorogenic acid diketal; Geobacillus stearothermophilus [Ma 2008]
- 0.00083 mM for 2-[10-[4-(trifluoromethyl)phenoxy]decyl]-1H-isoindole-1,3(2H)-dione (pH and temperature not specified in the publication); Saccharomyces cerevisiae [Pascale 2010]
- 0.00083 mM for 2-[10-[4-nitro-3-(trifluoromethyl)phenoxy]decyl]-1H-isoindole-1,3(2H)-dione (pH and temperature not specified in the publication); Saccharomyces cerevisiae [Pascale 2010]
- 0.00086 mM for 2-[10-(4-nitrophenoxy)decyl]-1H-isoindole-1,3(2H)-dione (pH and temperature not specified in the publication); Saccharomyces cerevisiae [Pascale 2010]
- 0.0009 mM for 1,7-(9-heptadecanone) 3,4-(9-heptadecanone)-chlorogenic acid diketal; Geobacillus stearothermophilus [Ma 2008]
- 0.0009 mM for 1,7-(diheptyl ketone) 3,4-(diheptyl ketone)-chlorogenic acid diketal; Geobacillus stearothermophilus [Ma 2008]
- 0.00091 mM for 2-[10-(5-chloro-2-methylphenoxy)decyl]-1H-isoindole-1,3(2H)-dione (pH and temperature not specified in the publication); Saccharomyces cerevisiae [Pascale 2010]
- 0.00097 mM for 2-[10-(2,4-dinitrophenoxy)decyl]-1H-isoindole-1,3(2H)-dione (pH and temperature not specified in the publication); Saccharomyces cerevisiae [Pascale 2010]
- 0.001 mM for (2R,2'S,7R)-2,2'-dioctyl-5'-oxotetrahydro-4H-spiro[1,3-benzodioxole-5,4'-[1,3]dioxolan]-7-yl (2E)-3-(3,4-dihydroxyphenyl)prop-2-enoate; Saccharomyces cerevisiae [Ma 2008]
- 0.001 mM for (2R,3S,4S)-1-[(2S,3S)-2,4-dihydroxy-3-(tridecyloxy)butyl]-3,4-dihydroxy-2-(hydroxymethyl)tetrahydrothiophenium (pH and temperature not specified in the publication); Homo sapiens [Eskandari 2011]
- 0.001 mM for 2-[10-(3,4-dichlorophenoxy)decyl]-1H-isoindole-1,3(2H)-dione (pH and temperature not specified in the publication); Saccharomyces cerevisiae [Pascale 2010]
- 0.001 mM for kaempferol-3-O-alpha-L-(3''-(E),4''-(Z)-di-p-coumaroyl)-rhamnopyranoside; Geobacillus stearothermophilus [Lee 2008]
- 0.001075 mM for 2-[10-(3-nitrophenoxy)decyl]-1H-isoindole-1,3(2H)-dione (pH and temperature not specified in the publication); Saccharomyces cerevisiae [Pascale 2010]
- 0.00109 mM for 2-[10-(3-chlorophenoxy)decyl]-1H-isoindole-1,3(2H)-dione (pH and temperature not specified in the publication); Saccharomyces cerevisiae [Pascale 2010]
- 0.0011 mM for 1,7-(6-undecanone) 3,4-(6-undecanone)-chlorogenic acid diketal; Geobacillus stearothermophilus [Ma 2008]
- 0.00119 mM for 2-[10-(2,4-dichlorophenoxy)decyl]-1H-isoindole-1,3(2H)-dione (pH and temperature not specified in the publication); Saccharomyces cerevisiae [Pascale 2010]
- 0.0012 mM for 2-[10-(4-chlorophenoxy)decyl]-1H-isoindole-1,3(2H)-dione (pH and temperature not specified in the publication); Saccharomyces cerevisiae [Pascale 2010]
- 0.00131 mM for 2-[10-[2-nitro-4-(trifluoromethyl)phenoxy]decyl]-1H-isoindole-1,3(2H)-dione (pH and temperature not specified in the publication); Saccharomyces cerevisiae [Pascale 2010]
- 0.00132 mM for 2-[10-(2,6-dimethyl-4-nitrophenoxy)decyl]-1H-isoindole-1,3(2H)-dione (pH and temperature not specified in the publication); Saccharomyces cerevisiae [Pascale 2010]
- 0.00134 mM for 2-[10-(4-chloro-2,6-dimethylphenoxy)decyl]-1H-isoindole-1,3(2H)-dione (pH and temperature not specified in the publication); Saccharomyces cerevisiae [Pascale 2010]
- 0.0017 mM for (2R,3S,4S)-1-[(2S,3S)-3-ethoxy-2,4-dihydroxybutyl]-3,4-dihydroxy-2-(hydroxymethyl)tetrahydrothiophenium (pH and temperature not specified in the publication); Homo sapiens [Eskandari 2011]
- 0.00178 mM for 2-[10-(2-nitrophenoxy)decyl]-1H-isoindole-1,3(2H)-dione (pH and temperature not specified in the publication); Saccharomyces cerevisiae [Pascale 2010]
- 0.0018 mM for (2S,2'S,7R)-2,2'-dioctyl-5'-oxotetrahydro-4H-spiro[1,3-benzodioxole-5,4'-[1,3]dioxolan]-7-yl (2E)-3-(3,4-dihydroxyphenyl)prop-2-enoate; Geobacillus stearothermophilus [Ma 2008]
- 0.0018 mM for 1-deoxynojirimycin hydrochloride; Saccharomyces cerevisiae [Ma 2008]
- 0.002 mM for (2R,2'S,7R)-2,2'-dioctyl-5'-oxotetrahydro-4H-spiro[1,3-benzodioxole-5,4'-[1,3]dioxolan]-7-yl (2E)-3-(3,4-dihydroxyphenyl)prop-2-enoate; Geobacillus stearothermophilus [Ma 2008]
- 0.002 mM for epigallocatechin gallate (pH 6.8, 30°C); Saccharomyces cerevisiae [Tadera 2006]
- 0.0021 mM for 2-[10-(4-methylphenoxy)decyl]-1H-isoindole-1,3(2H)-dione (pH and temperature not specified in the publication); Saccharomyces cerevisiae [Pascale 2010]
- 0.0021 mM for papyriflavonol A; Homo sapiens [Ryu 2010]
- 0.0024 mM for 1-deoxynojirimycin hydrochloride; Geobacillus stearothermophilus [Ma 2008]
- 0.0025 mM for 2-(10-phenoxydecyl)-1H-isoindole-1,3(2H)-dione (pH and temperature not specified in the publication); Saccharomyces cerevisiae [Pascale 2010]
- 0.0027 mM for castanospermine; Candida albicans [Frade-Perez 2010]
- 0.0029 mM for 1-deoxynojirimycin; Candida albicans [Frade-Perez 2010]
- 0.003 mM for 1,7-(9-heptadecanone) chlorogenic acid ketal; Saccharomyces cerevisiae [Ma 2008]
- 0.00304 mM for 2-(9-phenoxynonyl)-1H-isoindole-1,3(2H)-dione (pH and temperature not specified in the publication); Saccharomyces cerevisiae [Pascale 2010]
- 0.00325 mM for 2-[10-(2,6-dimethylphenoxy)decyl]-1H-isoindole-1,3(2H)-dione (pH and temperature not specified in the publication); Saccharomyces cerevisiae [Pascale 2010]
- 0.0033 mM for (2S,7R,8R,9R)-8,9-dihydroxy-2-octyl-4-oxo-1,3-dioxaspiro[4.5]dec-7-yl (2E)-3-(3,4-dihydroxyphenyl)prop-2-enoate; Saccharomyces cerevisiae [Ma 2008]
- 0.0033 mM for 1,7-(4-heptanone) 3,4-(4-heptanone)-chlorogenic acid diketal; Saccharomyces cerevisiae [Ma 2008]
- 0.0034 mM for (7R,8R,9R)-2,2-dihexyl-8,9-dihydroxy-4-oxo-1,3-dioxaspiro[4.5]dec-7-yl (2E)-3-(3,4-dihydroxyphenyl)prop-2-enoate; Saccharomyces cerevisiae [Ma 2008]
- 0.0034 mM for 1,7-(5-nonanone) chlorogenic acid ketal; Saccharomyces cerevisiae [Ma 2008]
- 0.0036 mM for (2R,7R,8R,9R)-8,9-dihydroxy-2-octyl-4-oxo-1,3-dioxaspiro[4.5]dec-7-yl (2E)-3-(3,4-dihydroxyphenyl)prop-2-enoate; Saccharomyces cerevisiae [Ma 2008]
- 0.0036 mM for (7R,8R,9R)-8,9-dihydroxy-4-oxo-2,2-dipentyl-1,3-dioxaspiro[4.5]dec-7-yl (2E)-3-(3,4-dihydroxyphenyl)prop-2-enoate; Saccharomyces cerevisiae [Ma 2008]
- 0.0036 mM for 1,7-(8-pentadecanone) chlorogenic acid ketal; Geobacillus stearothermophilus [Ma 2008]
- 0.0036 mM for 2-[10-(4-chloro-2,6-dimethyl-3-nitrophenoxy)decyl]-1H-isoindole-1,3(2H)-dione (pH and temperature not specified in the publication); Saccharomyces cerevisiae [Pascale 2010]
- 0.0036 mM for 8-(1,1-dimethylallyl)-5'-(3-methylbut-2-enyl)-3',4',5,7-tetrahydroxyflanvonol; Homo sapiens [Ryu 2010]
- 0.0038 mM for methyl 5-[4-(cyclohex-1-en-1-yl)-1H-1,2,3-triazol-1-yl]-5-deoxy-2,3-O-(1-methylethylidene)-beta-D-ribofuranoside (pH and temperature not specified in the publication); Saccharomyces cerevisiae [Ferreira 2010]
- 0.0039 mM for (7R,8R,9R)-2,2-dihexyl-8,9-dihydroxy-4-oxo-1,3-dioxaspiro[4.5]dec-7-yl (2E)-3-(3,4-dihydroxyphenyl)prop-2-enoate; Geobacillus stearothermophilus [Ma 2008]
- 0.004 mM for cyanidin (pH 6.8, 30°C); Saccharomyces cerevisiae [Tadera 2006]
- 0.0043 mM for 1,7-(8-pentadecanone) chlorogenic acid ketal; Saccharomyces cerevisiae [Ma 2008]
- 0.0048 mM for 2,4-Dibromophenol; Rattus norvegicus [Kim 2008]
- 0.0049 mM for scirpusin C (pH 6.5, 37°C); Geobacillus stearothermophilus [Lam 2008]
- 0.005 mM for 2,4,6-tribromophenol; Rattus norvegicus [Kim 2008]
- 0.005 mM for myricetin (pH 6.8, 30°C); Saccharomyces cerevisiae [Tadera 2006]
- 0.0051 mM for 1,7-(9-heptadecanone) chlorogenic acid ketal; Geobacillus stearothermophilus [Ma 2008]
- 0.0052 mM for methyl 5-deoxy-5-[4-(1-hydroxycyclohexyl)-1H-1,2,3-triazol-1-yl]-2,3-O-(1-methylethylidene)-beta-D-ribofuranoside (pH and temperature not specified in the publication); Saccharomyces cerevisiae [Ferreira 2010]
- 0.0052 mM for salacinol (pH and temperature not specified in the publication); Homo sapiens [Eskandari 2011]
- 0.0053 mM for (2R,3S,4S)-1-[(2S,3S)-2,4-dihydroxy-3-methoxybutyl]-3,4-dihydroxy-2-(hydroxymethyl)tetrahydrothiophenium (pH and temperature not specified in the publication); Homo sapiens [Eskandari 2011]
- 0.0053 mM for Broussochalcone A; Homo sapiens [Ryu 2010]
- 0.0055 mM for 1,7-(4-heptanone) 3,4-(4-heptanone)-chlorogenic acid diketal; Geobacillus stearothermophilus [Ma 2008]
- 0.0057 mM for methyl 5-deoxy-2,3-O-(1-methylethylidene)-5-[4-(phenoxymethyl)-1H-1,2,3-triazol-1-yl]-beta-D-ribofuranoside (pH and temperature not specified in the publication); Saccharomyces cerevisiae [Ferreira 2010]
- 0.0059 mM for 1,3-dihydroxy-2-nitro-12H-benzo[b]xanthen-12-one (highest inhibitory activity); Saccharomyces cerevisiae [Liu 2008]
- 0.0061 mM for kaempferol 3-O-alpha-L-(3'',4''-di-(E)-p-coumaroyl)-rhamnopyranoside; Geobacillus stearothermophilus [Lee 2008]
- 0.0063 mM for 2-amino-1,3-dihydroxy-12H-benzo[b]xanthen-12-one; Saccharomyces cerevisiae [Liu 2008]
- 0.0064 mM for acarbose; Rattus norvegicus [Hari Babu 2008]
- 0.0065 mM for 13-hydroxykompasinol A (pH 6.5, 37°C); Geobacillus stearothermophilus [Lam 2008]
- 0.0065 mM for 2-(8-phenoxyoctyl)-1H-isoindole-1,3(2H)-dione (pH and temperature not specified in the publication); Saccharomyces cerevisiae [Pascale 2010]
- 0.0068 mM for N-butyldeoxynojirimycin (resorufin alpha-D-glucopyranoside as substrate); Homo sapiens [Motabar 2009]
- 0.007 mM for genistein (pH 6.8, 30°C); Saccharomyces cerevisiae [Tadera 2006]
- 0.007 mM for quercetin (pH 6.8, 30°C); Saccharomyces cerevisiae [Tadera 2006]
- 0.00704 mM for brevipsidone D; Saccharomyces cerevisiae [Ngoupayo 2008]
- 0.0076 mM for 2-[3-(3,4-dichlorophenoxy)propyl]-1H-isoindole-1,3(2H)-dione (pH and temperature not specified in the publication); Saccharomyces cerevisiae [Pascale 2010]
- 0.008 mM for de-O-sulfonated salacinol (pH and temperature not specified in the publication); Homo sapiens [Eskandari 2011]
- 0.0083 mM for 4-amino-1,3-dihydroxy-12H-benzo[b]xanthen-12-one; Saccharomyces cerevisiae [Liu 2008]
- 0.0083 mM for scirpusin A (pH 6.5, 37°C); Geobacillus stearothermophilus [Lam 2008]
- 0.0089 mM for 2-[3-(4-chloro-2-methylphenoxy)propyl]-1H-isoindole-1,3(2H)-dione (pH and temperature not specified in the publication); Saccharomyces cerevisiae [Pascale 2010]
- 0.0092 mM for N-butyldeoxynojirimycin (4-methylumbelliferyl-alpha-D-glucopyranoside as substrate); Homo sapiens [Motabar 2009]
- 0.0095 mM for 2-[3-(4-chloro-2,6-dimethylphenoxy)propyl]-1H-isoindole-1,3(2H)-dione (pH and temperature not specified in the publication); Saccharomyces cerevisiae [Pascale 2010]
- 0.0096 mM for salacinol (pH 6.0, 37°C, inhibition of the maltase activity); Rattus norvegicus [Tanabe 2007]
- 0.01 mM for (3beta,18alpha,21alpha)-urs-20(30)-ene-3,21-diyl-diacetate; Saccharomyces cerevisiae [Atta-ur-Rahman 2008]
- 0.0103 mM for 2-(6-phenoxyhexyl)-1H-isoindole-1,3(2H)-dione (pH and temperature not specified in the publication); Saccharomyces cerevisiae [Pascale 2010]
- 0.0106 mM for Kazinol E; Homo sapiens [Ryu 2010]
- 0.0109 mM for (2S,7R,8R,9R)-8,9-dihydroxy-2-octyl-4-oxo-1,3-dioxaspiro[4.5]dec-7-yl (2E)-3-(3,4-dihydroxyphenyl)prop-2-enoate; Geobacillus stearothermophilus [Ma 2008]
- 0.0111 mM for Broussochalcone B; Homo sapiens [Ryu 2010]
- 0.0112 mM for kompasinol A (pH 6.5, 37°C); Geobacillus stearothermophilus [Lam 2008]
- 0.012 mM for kaempferol (pH 6.8, 30°C); Saccharomyces cerevisiae [Tadera 2006]
- 0.012 mM for Kazinol A; Homo sapiens [Ryu 2010]
- 0.0123 mM for 4-hydroxyisolonchocarpin; Homo sapiens [Ryu 2010]
- 0.0125 mM for (2R,7R,8R,9R)-8,9-dihydroxy-2-octyl-4-oxo-1,3-dioxaspiro[4.5]dec-7-yl (2E)-3-(3,4-dihydroxyphenyl)prop-2-enoate; Geobacillus stearothermophilus [Ma 2008]
- 0.013 mM for 2-[2-(4-chloro-2,6-dimethylphenoxy)ethyl]-1H-isoindole-1,3(2H)-dione (pH and temperature not specified in the publication); Saccharomyces cerevisiae [Pascale 2010]
- 0.013 mM for fisetin (pH 6.8, 30°C); Saccharomyces cerevisiae [Tadera 2006]
- 0.014 mM for 1,4-dideoxy-1,4-((R)-[(2S,3S)-2,3,4-trihydroxybutyl]episulfoniumylidene)-D-arabinitol chloride (pH 6.0, 37°C, inhibition of the maltase activity); Rattus norvegicus [Tanabe 2007]
- 0.014 mM for daidzein (pH 6.8, 30°C); Saccharomyces cerevisiae [Tadera 2006]
- 0.0142 mM for (7R,8R,9R)-8,9-dihydroxy-4-oxo-2,2-dipentyl-1,3-dioxaspiro[4.5]dec-7-yl (2E)-3-(3,4-dihydroxyphenyl)prop-2-enoate; Geobacillus stearothermophilus [Ma 2008]
- 0.0144 mM for 1,7-(5-nonanone) chlorogenic acid ketal; Geobacillus stearothermophilus [Ma 2008]
- 0.0148 mM for 2-[2-(4-chloro-2-methylphenoxy)ethyl]-1H-isoindole-1,3(2H)-dione (pH and temperature not specified in the publication); Saccharomyces cerevisiae [Pascale 2010]
- 0.0149 mM for methyl 5-deoxy-2,3-O-(1-methylethylidene)-5-(4-phenyl-1H-1,2,3-triazol-1-yl)-beta-D-ribofuranoside (pH and temperature not specified in the publication); Saccharomyces cerevisiae [Ferreira 2010]
- 0.015 mM for 2-[3-(2,3-dichlorophenoxy)propyl]-1H-isoindole-1,3(2H)-dione (pH and temperature not specified in the publication); Saccharomyces cerevisiae [Pascale 2010]
- 0.0151 mM for methyl 5-deoxy-5-[4-(ethoxycarbonyl)-1H-1,2,3-triazol-1-yl]-2,3-O-(1-methylethylidene)-beta-D-ribofuranoside (pH and temperature not specified in the publication); Saccharomyces cerevisiae [Ferreira 2010]
- 0.0156 mM for 1,4-dideoxy-1,4-((R)-[(2S,3S)-2,3,4-trihydroxybutyl]episulfoniumyl-idene)-D-arabinitol methyl sulfate (pH 6.0, 37°C, inhibition of the maltase activity); Rattus norvegicus [Tanabe 2007]
- 0.017 mM for quercetin; Saccharomyces cerevisiae [Li 2009]
- 0.0184 mM for luteolin (at pH 6.8 and 37°C); Homo sapiens [Jhong 2015]
- 0.0185 mM for (6aS,12aR)-5,5-dimethyl-5,6a,7,12a-tetrahydroisochromeno[4,3-b]chromene-3,4,8,10-tetrol; Saccharomyces cerevisiae [Ma 2008]
- 0.0185 mM for isoquercetin; Saccharomyces cerevisiae [Li 2009]
- 0.0191 mM for 3,4-dihydroxyisolonchocarpin; Homo sapiens [Ryu 2010]
- 0.0192 mM for 3,3',4,5,5'-pentahydroxy-trans-stilbene (pH 6.5, 37°C); Geobacillus stearothermophilus [Lam 2008]
- 0.0194 mM for 1,7-(4-heptanone) chlorogenic acid ketal; Saccharomyces cerevisiae [Ma 2008]
- 0.0196 mM for fisetin (at pH 6.8 and 37°C); Homo sapiens [Jhong 2015]
- 0.0202 mM for 2-(5-phenoxypentyl)-1H-isoindole-1,3(2H)-dione (pH and temperature not specified in the publication); Saccharomyces cerevisiae [Pascale 2010]
- 0.021 mM for luteolin (pH 6.8, 30°C); Saccharomyces cerevisiae [Tadera 2006]
- 0.02122 mM for brevipsidone A; Saccharomyces cerevisiae [Ngoupayo 2008]
- 0.0214 mM for quercetin (at pH 6.8 and 37°C); Homo sapiens [Jhong 2015]
- 0.0232 mM for piceatannol (pH 6.5, 37°C); Geobacillus stearothermophilus [Lam 2008]
- 0.0239 mM for resveratrol (pH 6.5, 37°C); Geobacillus stearothermophilus [Lam 2008]
- 0.0247 mM for methyl 5-deoxy-2,3-O-(1-methylethylidene)-5-[4-[(tetrahydro-2H-pyran-2-yloxy)methyl]-1H-1,2,3-triazol-1-yl]-beta-D-ribofuranoside (pH and temperature not specified in the publication); Saccharomyces cerevisiae [Ferreira 2010]
- 0.0263 mM for kazinol B; Homo sapiens [Ryu 2010]
- 0.0265 mM for 1,7-(3-pentanone) 3,4-(3-pentanone)-chlorogenic acid diketal; Saccharomyces cerevisiae [Ma 2008]
- 0.0276 mM for Brossoflurenone A; Homo sapiens [Ryu 2010]
- 0.0278 mM for brevipsidone B; Saccharomyces cerevisiae [Ngoupayo 2008]
- 0.0296 mM for (6aS,12aR)-5,5-dimethyl-5,6a,7,12a-tetrahydroisochromeno[4,3-b]chromene-3,4,8,10-tetrol; Geobacillus stearothermophilus [Ma 2008]
- 0.0297 mM for 3-(3-bromopropoxy)-1-hydroxy-12H-benzo[b]xanthen-12-one; Saccharomyces cerevisiae [Liu 2008]
- 0.0302 mM for myricetin (at pH 6.8 and 37°C); Homo sapiens [Jhong 2015]
- 0.033 mM for 2-(4-phenoxybutyl)-1H-isoindole-1,3(2H)-dione (pH and temperature not specified in the publication); Saccharomyces cerevisiae [Pascale 2010]
- 0.03305 mM for quercetin-3-O-rhamnopyranoside; Geobacillus stearothermophilus [Lee 2008]
- 0.0333 mM for Brossoflurenone B; Homo sapiens [Ryu 2010]
- 0.0341 mM for Spicatanol (0.1 mg/ml, 89.5% enzyme inhibition); Rattus norvegicus [Prabhakar Reddy 2009]
- 0.0354 mM for 5,7-dihydroxy-6-methoxy-8-[(4-methylpiperazin-1-yl)methyl]-2-phenyl-4H-chromen-4-one; Rattus norvegicus [Hari Babu 2008]
- 0.0449 mM for 1,7-(3-pentanone) 3,4-(3-pentanone)-chlorogenic acid diketal; Geobacillus stearothermophilus [Ma 2008]
- 0.048 mM for eupafolin (at pH 6.8 and 37°C); Homo sapiens [Jhong 2015]
- 0.0493 mM for (2R,3R,4R,5S)-2-(hydroxymethyl)piperidine-3,4,5-triol; Saccharomyces cerevisiae [Hari Babu 2008]
- 0.0507 mM for 5,7-dihydroxy-6-methoxy-2-phenyl-8-(piperidin-1-ylmethyl)-4H-chromen-4-one; Rattus norvegicus [Hari Babu 2008]
- 0.0509 mM for penicillamine derivative of monascus pigment; Sus scrofa [Kim 2007]
- 0.0519 mM for 18alpha,19beta-20(30)-taraxasten-3beta,21alpha-diol; Saccharomyces cerevisiae [Atta-ur-Rahman 2008]
- 0.0564 mM for 4-hydroxybenzoic acid (pH 6.5, 37°C); Geobacillus stearothermophilus [Lam 2008]
- 0.059 mM for 2-[3-(4-chlorophenoxy)propyl]-1H-isoindole-1,3(2H)-dione (pH and temperature not specified in the publication); Saccharomyces cerevisiae [Pascale 2010]
- 0.05964 mM for brevipsidone C; Saccharomyces cerevisiae [Ngoupayo 2008]
- 0.0603 mM for 2,4,6-tribromophenol; Saccharomyces cerevisiae [Kim 2008]
- 0.0622 mM for 1,7-(4-heptanone) chlorogenic acid ketal; Geobacillus stearothermophilus [Ma 2008]
- 0.0673 mM for 6-hydroxy-2,3-dihydro-1H,7H-benzo[b]pyrano[3,2-h]xanthen-7-one; Saccharomyces cerevisiae [Liu 2008]
- 0.0682 mM for isosteviol indole derivative ethyl ester; Saccharomyces cerevisiae [Wu 2009a]
- 0.069 mM for vanillic acid; Saccharomyces cerevisiae [Atta-ur-Rahman 2008]
- 0.0711 mM for 1,7-(3-pentanone) chlorogenic acid ketal; Saccharomyces cerevisiae [Ma 2008]
- 0.0724 mM for isosteviol ethyl ester lactam; Saccharomyces cerevisiae [Wu 2009a]
- 0.075 mM for epigallocatechin (pH 6.8, 30°C); Saccharomyces cerevisiae [Tadera 2006]
- 0.075 mM for naringenin (pH 6.8, 30°C); Saccharomyces cerevisiae [Tadera 2006]
- 0.075 mM for tert-butyl 4-[(5,7-dihydroxy-6-methoxy-4-oxo-2-phenyl-4H-chromen-8-yl)methyl]piperazine-1-carboxylate; Rattus norvegicus [Hari Babu 2008]
- 0.0757 mM for 3'-(3-methylbut-2-enyl)-3',4',7-trihydroxyflavane; Homo sapiens [Ryu 2010]
- 0.076 mM for 5,7-dihydroxy-6-methoxy-8-(morpholin-4-ylmethyl)-2-phenyl-4H-chromen-4-one; Rattus norvegicus [Hari Babu 2008]
- 0.08-4 mM for tert-butyl 4-[(5,7-dihydroxy-6-methoxy-4-oxo-2-phenyl-4H-chromen-8-yl)methyl]piperazine-1-carboxylate; Saccharomyces cerevisiae [Hari Babu 2008]
- 0.0816 mM for isosteviol lactam; Saccharomyces cerevisiae [Wu 2009a]
- 0.0832 mM for isosteviol indole derivative; Saccharomyces cerevisiae [Wu 2009a]
- 0.085 mM for quercetin 3-O-(6-O-caffeoyl)-beta-D-galactoside; Rattus norvegicus [Yoshida 2008]
- 0.0854 mM for n-propyl ent-15alpha-hydroxymethyl-16beta-hydroxybeyeran-19-oate; Saccharomyces cerevisiae [Wu 2009a]
- 0.0862 mM for ethyl ent-15alpha-hydroxymethyl-16beta-hydroxybeyeran-19-oate; Saccharomyces cerevisiae [Wu 2009a]
- 0.0872 mM for n-butyl ent-15alpha-hydroxymethyl-16beta-hydroxybeyeran-19-oate; Saccharomyces cerevisiae [Wu 2009a]
- 0.0889 mM for ethyl ent-16-hydroximinobeyeran-19-oate; Saccharomyces cerevisiae [Wu 2009a]
- 0.091 mM for acarbose; Saccharomyces cerevisiae [Li 2009]
- 0.0912 mM for ethyl ent-16-aminobeyeran-19-oate; Saccharomyces cerevisiae [Wu 2009a]
- 0.0921 mM for ent-16-hydroximinobeyeran-19-oic acid; Saccharomyces cerevisiae [Wu 2009a]
- 0.094 mM for 2-[2-(4-chlorophenoxy)ethyl]-1H-isoindole-1,3(2H)-dione (pH and temperature not specified in the publication); Saccharomyces cerevisiae [Pascale 2010]
- 0.0965 mM for methyl ent-15alpha-hydroxymethyl-16beta-hydroxybeyeran-19-oate; Saccharomyces cerevisiae [Wu 2009a]
- 0.0972 mM for i-propyl ent-15alpha-hydroxymethyl-16beta-hydroxybeyeran-19-oate; Saccharomyces cerevisiae [Wu 2009a]
- 0.099 mM for 5,7-dihydroxy-6-methoxy-8-[(4-methylpiperazin-1-yl)methyl]-2-phenyl-4H-chromen-4-one; Saccharomyces cerevisiae [Hari Babu 2008]
- 0.1023 mM for 4-amino-1,3-dihydroxy-9H-xanthen-9-one; Saccharomyces cerevisiae [Liu 2008]
- 0.1025 mM for i-butyl ent-15alpha-hydroxymethyl-16beta-hydroxybeyeran-19-oate; Saccharomyces cerevisiae [Wu 2009a]
- 0.1104 mM for 2,4-Dibromophenol; Saccharomyces cerevisiae [Kim 2008]
- 0.1124 mM for ethyl ent-15alpha-benzoyloxymethyl-16beta-hydroxybeyeran-19-oate; Saccharomyces cerevisiae [Wu 2009a]
- 0.1135 mM for t-butyl ent-15alpha-hydroxymethyl-16beta-hydroxybeyeran-19-oate; Saccharomyces cerevisiae [Wu 2009a]
- 0.1136 mM for ethyl ent-16-aminoethylbeyeran-19-oate; Saccharomyces cerevisiae [Wu 2009a]
- 0.1142 mM for 1,7-(acetone) chlorogenic acid ketal; Saccharomyces cerevisiae [Ma 2008]
- 0.1156 mM for i-pentyl ent-15alpha-hydroxymethyl-16beta-hydroxybeyeran-19-oate; Saccharomyces cerevisiae [Wu 2009a]
- 0.1184 mM for isosteviol ethyl ester lactone; Saccharomyces cerevisiae [Wu 2009a]
- 0.124 mM for oroxylin A; Saccharomyces cerevisiae [Hari Babu 2008]
- 0.1278 mM for 1,7-(3-pentanone) chlorogenic acid ketal; Geobacillus stearothermophilus [Ma 2008]
- 0.1303 mM for 2,4,6-tribromophenol; Geobacillus stearothermophilus [Kim 2008]
- 0.1321 mM for ethyl ent-16beta-hydroxybeyeran-19-oate; Saccharomyces cerevisiae [Wu 2009a]
- 0.1325 mM for ethyl ent-15alpha-acetoxymethyl-16beta-hydroxybeyeran-19-oate; Saccharomyces cerevisiae [Wu 2009a]
- 0.135 mM for oroxylin A; Rattus norvegicus [Hari Babu 2008]
- 0.1386 mM for isosteviol lactone; Saccharomyces cerevisiae [Wu 2009a]
- 0.1432 mM for ethyl ent-15alpha-hydroxymethyl-16-oxobeyeran-19-oate; Saccharomyces cerevisiae [Wu 2009a]
- 0.1432 mM for propenyl ent-15alpha-hydroxymethyl-16beta-hydroxybeyeran-19-oate; Saccharomyces cerevisiae [Wu 2009a]
- 0.1466 mM for 3-(3-bromopropoxy)-1-hydroxy-9H-xanthen-9-one; Saccharomyces cerevisiae [Liu 2008]
- 0.1486 mM for ent-15alpha-hydroxymethyl-16beta-hydroxybeyeran-19-oic acid; Saccharomyces cerevisiae [Wu 2009a]
- 0.15 mM for 5,7-dihydroxy-6-methoxy-8-(morpholin-4-ylmethyl)-2-phenyl-4H-chromen-4-one; Saccharomyces cerevisiae [Hari Babu 2008]
- 0.15 mM for hesperetin (pH 6.8, 30°C); Saccharomyces cerevisiae [Tadera 2006]
- 0.1542 mM for 1,7-(acetone) 3,4-(acetone)-chlorogenic acid diketal; Geobacillus stearothermophilus [Ma 2008]
- 0.1563 mM for ent-16beta-hydroxybeyeran-19-oic acid; Saccharomyces cerevisiae [Wu 2009a]
- 0.167 mM for 5,7-dihydroxy-6-methoxy-2-phenyl-8-(piperidin-1-ylmethyl)-4H-chromen-4-one; Saccharomyces cerevisiae [Hari Babu 2008]
- 0.19 mM for (-)-epigallocatechin gallate (at pH 7.0 and 37°C); Saccharomyces cerevisiae [Yang 2016]
- 0.1937 mM for 4'-amino-4-hydroxychalcone (at pH 6.8 and 37°C); Homo sapiens [Jhong 2015]
- 0.196 mM for rutin; Saccharomyces cerevisiae [Li 2009]
- 0.1981 mM for 6-hydroxy-2,3-dihydro-1H-pyrano[2,3-c]xanthen-7-one; Saccharomyces cerevisiae [Liu 2008]
- 0.2 mM for apigenin (above, pH 6.8, 30°C); Saccharomyces cerevisiae [Tadera 2006]
- 0.2 mM for baicalein (above, pH 6.8, 30°C); Saccharomyces cerevisiae [Tadera 2006]
- 0.2 mM for catechin (above, pH 6.8, 30°C); Saccharomyces cerevisiae [Tadera 2006]
- 0.2 mM for epicatechin (above, pH 6.8, 30°C); Saccharomyces cerevisiae [Tadera 2006]
- 0.203 mM for baicalein; Saccharomyces cerevisiae [Hari Babu 2008]
- 0.214 mM for baicalein; Rattus norvegicus [Hari Babu 2008]
- 0.22 mM for SDS; Saccharomyces cerevisiae [Wu 2009b]
- 0.2281 mM for kaempferol-3-O-rhamnopyranoside; Geobacillus stearothermophilus [Lee 2008]
- 0.2303 mM for 2,4-Dibromophenol; Geobacillus stearothermophilus [Kim 2008]
- 0.2352 mM for 1,3-dihydroxy-4-nitro-9H-xanthen-9-one (lowest inhibitory activity); Saccharomyces cerevisiae [Liu 2008]
- 0.24 mM for 2-(3-phenoxypropyl)-1H-isoindole-1,3(2H)-dione (pH and temperature not specified in the publication); Saccharomyces cerevisiae [Pascale 2010]
- 0.2689 mM for 4'-(4-toluenesulfonamide)-3,4-dihydroxychalcone (at pH 6.8 and 37°C); Homo sapiens [Jhong 2015]
- 0.296 mM for 2-(2-phenoxyethyl)-1H-isoindole-1,3(2H)-dione (pH and temperature not specified in the publication); Saccharomyces cerevisiae [Pascale 2010]
- 0.321 mM for friedelin; Saccharomyces cerevisiae [Atta-ur-Rahman 2008]
- 0.35 mM for kaempferol 3-O-(6-O-caffeoyl)-beta-D-galactoside; Rattus norvegicus [Yoshida 2008]
- 0.371 mM for 5,7-dihydroxy-2-phenyl-4H-chromen-4-one; Saccharomyces cerevisiae [Hari Babu 2008]
- 0.375 mM for chrysin; Rattus norvegicus [Hari Babu 2008]
- 0.3913 mM for 1,7-(acetone) 3,4-(acetone)-chlorogenic acid diketal; Saccharomyces cerevisiae [Ma 2008]
- 0.4 mM for Cd2+ (at pH 7.0 and 25°C); Saccharomyces cerevisiae [Luo 2016]
- 0.425 mM for deoxynojirimycin; Saccharomyces cerevisiae [Atta-ur-Rahman 2008]
- 0.4256 mM for 1-deoxynojirimycin; Saccharomyces cerevisiae [Ngoupayo 2008]
- 0.45 mM for ferulic acid (substrate sucrose); Rattus norvegicus [Adisakwattana 2009]
- 0.45 mM for isoferulic acid (substrate sucrose); Rattus norvegicus [Adisakwattana 2009]
- 0.47 mM for kaempferol 3-O-(6-O-caffeoyl)-beta-D-glucoside; Rattus norvegicus [Yoshida 2008]
- 0.49 mM for caffeic acid (substrate sucrose); Rattus norvegicus [Adisakwattana 2009]
- 0.74 mM for caffeic acid (substrate maltose); Rattus norvegicus [Adisakwattana 2009]
- 0.76 mM for isoferulic acid (substrate maltose); Rattus norvegicus [Adisakwattana 2009]
- 0.79 mM for ferulic acid (substrate maltose); Rattus norvegicus [Adisakwattana 2009]
- 1.197 mM for 1,4-dideoxy-1,4-((R)-[(2S,3S)-2,4-dihydroxy-3-(sulfooxy)butyl]episulfoniumylidene)-L-arabinitol inner salt (pH 6.0, 37°C, inhibition of the maltase activity); Rattus norvegicus [Tanabe 2007]
- 2.2 mM for N-ethylmaleimide; Candida albicans [Frade-Perez 2010]
- 2.536 mM for 1,7-(acetone) chlorogenic acid ketal; Geobacillus stearothermophilus [Ma 2008]
- 2.822 mM for chlorogenic acid; Geobacillus stearothermophilus [Ma 2008]
- 2.822 mM for chlorogenic acid (above); Saccharomyces cerevisiae [Ma 2008]
- 2.9 mM for D-glucose; Candida albicans [Frade-Perez 2010]
- 3.5 mM for acarbose (at pH 7.0 and 37°C); Saccharomyces cerevisiae [Yang 2016]
- 440 mM for Guanidinium chloride; Saccharomyces cerevisiae [Wu 2009b]
- 9.1 mM for D-mannose; Candida albicans [Frade-Perez 2010]
- for (4R,4aR,8aS)-4-[(E)-2-(furan-3-yl)ethenyl]-2-hydroxy-3,4a,8,8-tetramethyl-4a,5,6,7,8,8a-hexahydronaphthalen-1(4H)-one (0.1 mg/ml, 13.5% enzyme inhibition); Rattus norvegicus [Prabhakar Reddy 2009]
- for (4R,4aR,8aS)-4-[(E)-2-(furan-3-yl)ethenyl]-3,4a,8,8-tetramethyl-1-oxo-1,4,4a,5,6,7,8,8a-octahydronaphthalen-2-yl acetate (0.1 mg/ml, 25.7% enzyme inhibition); Rattus norvegicus [Prabhakar Reddy 2009]
- for (4R,4aR,8aS)-4-[(E)-2-(furan-3-yl)ethenyl]-3-(hydroxymethyl)-4a,8,8-trimethyl-4a,5,6,7,8,8a-hexahydronaphthalen-1(4H)-one (0.1 mg/ml, 15.1% enzyme inhibition); Rattus norvegicus [Prabhakar Reddy 2009]
- for (4S,4aR,8aS)-4-[(E)-2-(furan-3-yl)ethenyl]-3,4a,8,8-tetramethyl-4a,5,6,7,8,8a-hexahydronaphthalen-1(4H)-one (0.1 mg/ml, 55.6% enzyme inhibition); Rattus norvegicus [Prabhakar Reddy 2009]
- for 4-[(E)-2-[(1S,4aS,8aR)-2,5,5,8a-tetramethyl-4-oxo-1,4,4a,5,6,7,8,8a-octahydronaphthalen-1-yl]ethenyl]furan-2(5H)-one (0.1 mg/ml, 35.1% enzyme inhibition); Rattus norvegicus [Prabhakar Reddy 2009]
- for benzyl ent-15alpha-hydroxymethyl-16beta-hydroxybeyeran-19-oate (value above 0.2 mM); Saccharomyces cerevisiae [Wu 2009a]
- for ent-16-aminobeyeran-19-oic acid (value above 0.2 mM); Saccharomyces cerevisiae [Wu 2009a]
- for ent-16-oxobeyeran-19-oic acid (value above 0.2 mM); Saccharomyces cerevisiae [Wu 2009a]
- for ethyl ent-15-methylene-16-oxobeyeran-19-oate (value above 0.2 mM); Saccharomyces cerevisiae [Wu 2009a]
- for ethyl ent-15alpha-acetoxymethyl-16-oxobeyeran-19-oate (value above 0.2 mM); Saccharomyces cerevisiae [Wu 2009a]
- for ethyl ent-15alpha-benzoyloxymethyl-16-oxobeyeran-19-oate (value above 0.2 mM); Saccharomyces cerevisiae [Wu 2009a]
- for ethyl ent-16-oxobeyeran-19-oate (value above 0.2 mM); Saccharomyces cerevisiae [Wu 2009a]

Enzyme: EC 3.2.1.20: alpha-glucosidase.

References:
[Tanabe 2007] Tanabe, G.; Yoshikai, K.; Hatanaka, T.; Yamamoto, M.; Shao, Y.; Minematsu, T.; Muraoka, O.; Wang, T.; Matsuda, H.; Yoshikawa, M. Biological evaluation of de-O-sulfonated analogs of salacinol, the role of sulfate anion in the side chain on the alpha-glucosidase inhibitory activity (2007), Bioorg. Med. Chem., 15, 3926-3937.
[Hari Babu 2008] Hari Babu, T.; Rama Subba Rao, V.; Tiwari, A.K.; Suresh Babu, K.; Srinivas, P.V.; Ali, A.Z.; Madhusudana Rao, J. Synthesis and biological evaluation of novel 8-aminomethylated oroxylin A analogues as alpha-glucosidase inhibitors (2008), Bioorg. Med. Chem. Lett., 18, 1659-1662.
[Kim 2007] Kim, J.H.; Kim, H.J.; Park, H.W.; Youn, S.H.; Choi, D.Y.; Shin, C.S. Development of inhibitors against lipase and alpha-glucosidase from derivatives of monascus pigment (2007), FEMS Microbiol. Lett., 276, 93-98.
[Tadera 2006] Tadera, K.; Minami, Y.; Takamatsu, K.; Matsuoka, T. Inhibition of alpha-glucosidase and alpha-amylase by flavonoids (2006), J. Nutr. Sci. Vitaminol., 52, 149-153.
[Lam 2008] Lam, S.H.; Chen, J.M.; Kang, C.J.; Chen, C.H.; Lee, S.S. alpha-Glucosidase inhibitors from the seeds of Syagrus romanzoffiana (2008), Phytochemistry, 69, 1173-1178.
[Liu 2008] Liu, Y.; Ke, Z.; Cui, J.; Chen, W.H.; Ma, L.; Wang, B. Synthesis, inhibitory activities, and QSAR study of xanthone derivatives as alpha-glucosidase inhibitors (2008), Bioorg. Med. Chem., 16, 7185-7192.
[Ngoupayo 2008] Ngoupayo, J.; Tabopda, T.K.; Ali, M.S.; Tsamo, E. alpha-Glucosidase inhibitors from Garcinia brevipedicellata (Clusiaceae) (2008), Chem. Pharm. Bull., 56, 1466-1469.
[Yoshida 2008] Yoshida, K.; Hishida, A.; Iida, O.; Hosokawa, K.; Kawabata, J. Flavonol caffeoylglycosides as alpha-glucosidase inhibitors from Spiraea cantoniensis flower (2008), J. Agric. Food Chem., 56, 4367-4371.
[Ma 2008] Ma, C.M.; Hattori, M.; Daneshtalab, M.; Wang, L. Chlorogenic acid derivatives with alkyl chains of different lengths and orientations: potent alpha-glucosidase inhibitors (2008), J. Med. Chem., 51, 6188-6194.
[Atta-ur-Rahman 2008] Atta-ur-Rahman, F.A.; Zareen, S.; Choudhary, M.I.; Akhtar, M.N.; Khan, S.N. alpha-Glucosidase inhibitory activity of triterpenoids from Cichorium intybus (2008), J. Nat. Prod., 71, 910-913.
[Lee 2008] Lee, S.S.; Lin, H.C.; Chen, C.K. Acylated flavonol monorhamnosides, alpha-glucosidase inhibitors, from Machilus philippinensis (2008), Phytochemistry, 69, 2347-2353.
[Kim 2008] Kim, K.Y.; Nam, K.A.; Kurihara, H.; Kim, S.M. Potent alpha-glucosidase inhibitors purified from the red alga Grateloupia elliptica (2008), Phytochemistry, 69, 2820-2825.
[Hou 2008] Hou, W.; Li, Y.; Zhang, Q.; Wei, X.; Peng, A.; Chen, L.; Wei, Y. Triterpene acids isolated from Lagerstroemia speciosa leaves as alpha-glucosidase inhibitors (2008), Phytother. Res., 23, 614-618.
[Frade-Perez 2010] Frade-Perez, M.D.; Hernandez-Cervantes, A.; Flores-Carreon, A.; Mora-Montes, H.M. Biochemical characterization of Candida albicans alpha-glucosidase I heterologously expressed in Escherichia coli (2010), Antonie van Leeuwenhoek, 98, 291-298.
[Motabar 2009] Motabar, O.; Shi, Z.D.; Goldin, E.; Liu, K.; Southall, N.; Sidransky, E.; Austin, C.P.; Griffiths, G.L.; Zheng, W. A new resorufin-based alpha-glucosidase assay for high-throughput screening (2009), Anal. Biochem., 390, 79-84.
[Prabhakar Reddy 2009] Prabhakar Reddy, P.; Tiwari, A.K.; Ranga Rao, R.; Madhusudhana, K.; Rama Subba Rao, V.; Ali, A.Z.; Suresh Babu, K.; Madhusudana Rao, J. New Labdane diterpenes as intestinal alpha-glucosidase inhibitor from antihyperglycemic extract of Hedychium spicatum (Ham. Ex Smith) rhizomes (2009), Bioorg. Med. Chem. Lett., 19, 2562-2565.
[Wu 2009a] Wu, Y.; Yang, J.H.; Dai, G.F.; Liu, C.J.; Tian, G.Q.; Ma, W.Y.; Tao, J.C. Stereoselective synthesis of bioactive isosteviol derivatives as alpha-glucosidase inhibitors (2009), Bioorg. Med. Chem., 17, 1464-1473.
[Li 2009] Li, Y.Q.; Zhou, F.C.; Gao, F.; Bian, J.S.; Shan, F. Comparative evaluation of quercetin, isoquercetin and rutin as inhibitors of alpha-glucosidase (2009), J. Agric. Food Chem., 57, 11463-11468.
[Ryu 2010] Ryu, H.W.; Lee, B.W.; Curtis-Long, M.J.; Jung, S.; Ryu, Y.B.; Lee, W.S.; Park, K.H. Polyphenols from Broussonetia papyrifera displaying potent alpha-glucosidase inhibition (2010), J. Agric. Food Chem., 58, 202-208.
[Adisakwattana 2009] Adisakwattana, S.; Chantarasinlapin, P.; Thammarat, H.; Yibchok-Anun, S. A series of cinnamic acid derivatives and their inhibitory activity on intestinal alpha-glucosidase (2009), J. Enzyme Inhib. Med. Chem., 24, 1194-1200.
[Wu 2009b] Wu, X.Q.; Xu, H.; Yue, H.; Liu, K.Q.; Wang, X.Y. Inhibition kinetics and the aggregation of alpha-glucosidase by different denaturants (2009), Protein J., 28, 448-456.
[Eskandari 2011] Eskandari, R.; Jones, K.; Rose, D.R.; Pinto, B.M. Selectivity of 3-O-methylponkoranol for inhibition of N- and C-terminal maltase glucoamylase and sucrase isomaltase, potential therapeutics for digestive disorders or their sequelae (2011), Bioorg. Med. Chem. Lett., 21, 6491-6494.
[Pascale 2010] Pascale, R.; Carocci, A.; Catalano, A.; Lentini, G.; Spagnoletta, A.; Cavalluzzi, M.M.; De Santis, F.; De Palma, A.; Scalera, V.; Franchini, C. New N-(phenoxydecyl)phthalimide derivatives displaying potent inhibition activity towards alpha-glucosidase (2010), Bioorg. Med. Chem., 18, 5903-5914.
[Ferreira 2010] Ferreira, S.B.; Sodero, A.C.; Cardoso, M.F.; Lima, E.S.; Kaiser, C.R.; Silva, F.P.; Ferreira, V.F. Synthesis, biological activity, and molecular modeling studies of 1H-1,2,3-triazole derivatives of carbohydrates as alpha-glucosidases inhibitors (2010), J. Med. Chem., 53, 2364-2375.
[Yang 2016] Yang, H.; Chan, A.L.; LaVallo, V.; Cheng, Q. Quantitation of alpha-glucosidase activity using fluorinated carbohydrate array and MALDI-TOF-MS (2016), ACS Appl. Mater. Interfaces, 8, 2872-2878 .
[Jhong 2015] Jhong, C.; Riyaphan, J.; Lin, S.; Chia, Y.; Weng, C. Screening alpha-glucosidase and alpha-amylase inhibitors from natural compounds by molecular docking in silico (2015), Biofactors, 41, 242-251 .
[Luo 2016] Luo, T.; Lee, J.; Lue, Z.R.; Mu, H.; Yue, L.M.; Park, Y.D.; Ye, Z.M. Effect of cadmium ion on alpha-glucosidase An inhibition kinetics and molecular dynamics simulation integration study (2016), Protein J., 35, 218-224 .